Organism: Homo sapiens
Modification: phosphorylation

Substrates and sites (the sources may list a subunit or partner of the modifying enzyme):
POLR2A: Ser1616 [SIGNOR; PMID 15125841]; Ser1619 [SIGNOR; PMID 15125841]; Ser1623 [SIGNOR; PMID 15125841]; Ser1626 [SIGNOR; PMID 15125841]; Ser1644 [SIGNOR; PMID 15125841]; Ser1647 [SIGNOR; PMID 15125841]; Ser1651 [SIGNOR; PMID 15125841]; Ser1654 [SIGNOR; PMID 15125841]; Ser1665 [SIGNOR; PMID 15125841]; Ser1668 [SIGNOR; PMID 15125841]; Ser1672 [SIGNOR; PMID 15125841]; Ser1675 [SIGNOR; PMID 15125841]; Ser1693 [SIGNOR; PMID 15125841]; Ser1696 [SIGNOR; PMID 15125841]; Ser1714 [SIGNOR; PMID 15125841]; Ser1717 [SIGNOR; PMID 15125841]; Ser1721 [SIGNOR; PMID 15125841]; Ser1724 [SIGNOR; PMID 15125841]; Ser1735 [SIGNOR; PMID 15125841]; Ser1738 [SIGNOR; PMID 15125841]; Ser1763 [SIGNOR; PMID 15125841]; Ser1766 [SIGNOR; PMID 15125841]; Ser1784 [SIGNOR; PMID 15125841]; Ser1787 [SIGNOR; PMID 15125841]

Enzyme: SSU72
Protein name: RNA polymerase II subunit A C-terminal domain phosphatase SSU72